MNXR184734: reaction in the MetaNetX namespace

Reaction: 12-ethyl-8-propylbacteriochlorophyllide e (MNXM1100411) + (2E,6E)-farnesyl diphosphate (MNXM1363833) = 12-ethyl-8-propylbacteriochlorophyll e (MNXM1100780) + diphosphate (MNXM11)
Not balanced or not checked.

The same reaction in each source database:
- ModelSEED rxn42655: Farnesyldiphosphate + 12-ethyl-8-propylbacteriochlorophyllide e = PPi + 12-ethyl-8-propylbacteriochlorophyll e
